Organism: Pseudomonas aeruginosa PAO1
Location: Cytoplasmic
General function: oxidation-reduction process
Specific function: FMN binding, oxidoreductase activity

## Gene Ontology
Function: FMN binding; oxidoreductase activity
Process: oxidation-reduction process

Protein: hypothetical protein (PA4182)